Carbamoyl-phosphate synthase large chain (gene CARB, UniProt B9EB69, HMDBP12500); also called Carbamoyl-phosphate synthetase ammonia chain

Organism: Macrococcoides caseolyticum JCSC5402
EC: 6.3.4.16, 6.3.5.5
Domains: CPSase_L_D2 (PF02786), CPSase_L_D3 (PF02787), MGS (PF02142)

Associated metabolites:
Carbamoyl

Pathways:
Alanine, aspartate and glutamate metabolism (map00250); Biosynthesis of cofactors (map01240); L-arginine biosynthesis; Pyrimidine metabolism (map00240); UMP biosynthesis via de novo pathway

Gene Ontology:
Biological process: arginine biosynthetic process; 'de novo' UMP biosynthetic process
Molecular function: metal ion binding; ATP binding; carbamoyl-phosphate synthase (glutamine-hydrolyzing) activity

References:
PMID 19074389